BTK (Homo sapiens): relations recorded in NCI Pathway Interaction Database
The pairs below are inferred automatically from reactions and complexes. Any citations are for those, not for the pair itself.

BTK catalyses a step that follows the step catalysed by PIP5K1B [PMID 1374290, 1376928, 1599430, 1705565, 1708307, 2011584 and 46 more]; PIP5K1C [PMID 1374290, 1376928, 1599430, 1705565, 1708307, 2011584 and 46 more].